Pathway figure: Main synaptic signaling mechanisms of endocannabinoid and hypocretinergic systems
Paper: Cannabinoid-hypocretin cross-talk in the central nervous system: what we know so far. África Flores, et al. Front Neurosci. 2013;7:256. PMC3868890, F2
Possible Homo sapiens genes, matched automatically to the figure's text: HCRTR1, HCRTR2, CA1, INA

Caption: Overview of the main synaptic signaling mechanisms of endocannabinoid and hypocretinergic systems. (A) Endocannabinoid-mediated synaptic signaling. (1) Glutamate is released from presynaptic terminals and stimulates both ionotropic and metabotropic glutamate receptors, leading to postsynaptic depolarization through Ca2+ entrance and Gq-protein activation. (2) High Ca2+ concentration stimulates endocannabinoid synthesis through PLC and PLD. 2-AG synthesis is also mediated by Gq-protein activation. (3) Endocannabinoids are released to the synaptic cleft and activate CB1 and CB2 presynaptic receptors. Some of the main downstream consequences of CB receptor activation and subsequent Gi-protein stimulation are: (3a) inhibition of AC activity, (3b) membrane hyperpolarization after modulation of K+ and Ca2+ channels, and subsequent inhibition of NT release, (3c) activation of protein kinase cascades such as MAPK pathway. (B) Hypocretin-mediated synaptic signaling. (1) Hypocretins are released from presynaptic terminals and activate postsynaptic HcrtR1 and HcrtR2. (2) HcrtR stimulation is mainly associated with Gq-protein activation, but it can activate also other G-protein subtypes. Some of the main downstream consequences of HcrtR activation and subsequent Gq-protein stimulation are: (2a) activation of PLC activity, and subsequent DAG and 2-AG synthesis (2b) membrane depolarization after modulation of K+ channels, non-specific cationic channels and Na+/Ca2+ exchanger, (2c) activation of protein kinase cascades such as MAPK pathway. NT, neurotransmitter; iGluR, ionotropic glutamate receptor; mGluR, metabotropic glutamate receptor; PIP2, phosphatidylinositol bisphosphate; DAG, diacylglicerol; 2-AG, 2-arachidonoylglycerol; NAPE, N-arachidonoyl-phosphatidylethanolamine; AEA, anandamide; PLC, phospholipase C; DAGL, diacylglycerol lipase; PLD, phospholipase D; AC, adenyl cyclase; cAMP, cyclic AMP; MAPK, mitogen-activated protein kinase; Hcrt-1, hypocretin-1; Hcrt-2, hypocretin-2; PKC, protein kinase C; X+, unspecific cation.
